Relations of Homo sapiens LSG1 in HumanCyc, through Pathway Commons
These relations were computed from reaction records, so a cited paper may support only one of the underlying steps.

LSG1 catalyses a step that follows the step catalysed by CA1; CA10; CA11; CA13; CA3; CA4; CA5A; CA5B; CA5BP1; CA6; CA7; CA8; CA9; CAT [PMID 10666617, 12872997]; NME1 [PMID 9924799]; NME2 [PMID 9924799]; NME2P1; NME3; NME4 [PMID 9098850]; NME5; NME6; NME7.
LSG1 catalyses a step that precedes the step catalysed by ATP5F1A [PMID 12110673]; ATP5F1B [PMID 12110673]; ATP5F1C [PMID 12110673]; ATP5F1D [PMID 12110673]; ATP5F1E [PMID 12110673]; ATP5MC1 [PMID 12110673]; ATP5MC2 [PMID 12110673]; ATP5MC3 [PMID 12110673]; ATP5ME [PMID 12110673]; ATP5MF [PMID 12110673]; ATP5MG [PMID 12110673]; ATP5PB [PMID 12110673]; ATP5PD [PMID 12110673]; ATP5PF [PMID 12110673]; ATP5PO [PMID 12110673]; ATP6V0A1 [PMID 9572882, 9916796, 10888887, 18157129, 18632794, 19113919]; ATP6V0B [PMID 9572882, 9916796, 10888887, 18157129, 18632794, 19113919]; ATP6V0C [PMID 9572882, 9916796, 10888887, 18157129, 18632794, 19113919]; ATP6V0D1 [PMID 9572882, 9916796, 10888887, 18157129, 18632794, 19113919]; ATP6V0E1 [PMID 9572882, 9916796, 10888887, 18157129, 18632794, 19113919]; ATP6V1A [PMID 9572882, 9916796, 10888887, 18157129, 18632794, 19113919]; ATP6V1B2 [PMID 9572882, 9916796, 10888887, 18157129, 18632794, 19113919]; ATP6V1C1 [PMID 9572882, 9916796, 10888887, 18157129, 18632794, 19113919]; ATP6V1D [PMID 9572882, 9916796, 10888887, 18157129, 18632794, 19113919]; ATP6V1E1 [PMID 9572882, 9916796, 10888887, 18157129, 18632794, 19113919].
LSG1 catalyses a step that precedes the step catalysed by ATP6V1F [PMID 9572882, 9916796, 10888887, 18157129, 18632794, 19113919]; ATP6V1G1 [PMID 9572882, 9916796, 10888887, 18157129, 18632794, 19113919]; ATP6V1H [PMID 9572882, 9916796, 10888887, 18157129, 18632794, 19113919]; ATPAF1 [PMID 12110673]; ATPAF2 [PMID 12110673]; CYBB; DUOX1; DUOX2; MT-ATP6 [PMID 12110673]; MT-ATP8 [PMID 12110673]; MTAP [PMID 8687427]; NME1 [PMID 9924799]; NME2 [PMID 9924799]; NME2P1; NME3; NME4 [PMID 9098850]; NME5; NME6; NME7; NOX1; NOX3; NOX4; NOX5; PHKA1; PHKA2.
LSG1 catalyses a step that precedes the step catalysed by PHKB; PHKG1; PHKG2; PNP [PMID 114517, 412851, 12180982]; PYGB [PMID 3346228]; PYGL [PMID 9536091]; PYGM [PMID 3466902]; VPS9D1 [PMID 12110673].
LSG1 controls consumption of GTP(4-); water.
LSG1 controls production of GDP(3-); hydrogenphosphate; hydron.